iNJ661: Peptidoglycan Metabolism
Organism: Mycobacterium tuberculosis H37Rv
31 reactions and 15 genes.

- UDPgalactose → UDP-D-galacto-1,4-furanose in the cytosol. UDPgalactopyranose mutase (EC 5.4.99.9), encoded by glf.
- L-Alanine + ATP + UDP-N-acetylmuramate → ADP + H+ + Phosphate + UDP-N-acetylmuramoyl-L-alanine in the cytosol. UDP-N-acetylmuramoyl-L-alanine synthetase (EC 6.3.2.8), encoded by murC.
- ATP + D-Glutamate + UDP-N-acetylmuramoyl-L-alanine → ADP + H+ + Phosphate + UDP-N-acetylmuramoyl-L-alanyl-D-glutamate in the cytosol. UDP-N-acetylmuramoyl-L-alanyl-D-glutamate synthetase (EC 6.3.2.9), encoded by murD.
- ATP + L-Lysine + UDP-N-acetylmuramoyl-L-alanyl-D-glutamate → ADP + H+ + Phosphate + UDP-N-acetylmuramoyl-L-alanyl-gamma-D-glutamyl-L-lysine in the cytosol. UDP-N-acetylmuramoyl-L-alanyl-D-glutamyl-L-lysine synthetase (gamma-glutamate) (EC 6.3.2.7), no gene assigned.
- D-Alanyl-D-alanine + ATP + UDP-N-acetylmuramoyl-L-alanyl-gamma-D-glutamyl-L-lysine → ADP + Phosphate + UDP-N-acetylmuramoyl-L-alanyl-gamma-D-glutamyl-L-lysyl-D-alanyl-D-alanine in the cytosol. UDP-N-acetylmuramoyl-L-alanyl-D-glutamyl-L-lysyl-D-alanyl-D-alanine synthetase (gamma-glutamate) (EC 6.3.2.10), encoded by murF.
- UDP-N-acetylmuramoyl-L-alanyl-gamma-D-glutamyl-L-lysyl-D-alanyl-D-alanine + Undecaprenyl phosphate → Undecaprenyl-diphospho-N-acetylmuramoyl-L-alanyl-gamma-D-glutamyl-L-lysyl-D-alanyl-D-alanine + UMP in the cytosol. Phospho-N-acetylmuramoyl-pentapeptide-transferase (gamma-glutamate) (EC 2.7.8.13), encoded by murX.
- Undecaprenyl-diphospho-N-acetylmuramoyl-L-alanyl-gamma-D-glutamyl-L-lysyl-D-alanyl-D-alanine + UDP-N-acetyl-D-glucosamine → H+ + Undecaprenyl-diphospho-N-acetylmuramoyl-(N-acetylglucosamine)-L-alanyl-gamma-D-glutamyl-L-lysyl-D-alanyl-D-alanine + UDP in the cytosol. UDP-N-acetylglucosamine-N-acetylmuramyl-(pentapeptide)pyrophosphoryl-undecaprenol N-acetylglucosamine transferase (EC 2.4.1.227), encoded by murG.
- Undecaprenyl-diphospho-N-acetylmuramoyl-(N-acetylglucosamine)-L-alanyl-gamma-D-glutamyl-L-lysyl-D-alanyl-D-alanine → H+ + Peptidoglycan subunit (for Mycobacterium tuberculosis) + Undecaprenyl diphosphate in the cytosol. PPTGS TB2, encoded by pbpB.
- ATP + Ammonium + Undecaprenyl-diphospho-N-acetylmuramoyl-(N-acetylglucosamine)-L-alanyl-gamma-D-glutamyl-L-lysyl-D-alanyl-D-alanine → ADP + H+ + Phosphate + Undecaprenyl-diphospho-N-acetylmuramoyl-(N-acetylglucosamine)-L-alanyl-D-isoglutaminyl-L-lysyl-D-alanyl-D-alanine in the cytosol. Glutamine synthetase (uaaGgla) (EC 6.3.5.-, 6.3.1.2), encoded by glnA2 and glnA3 and glnA4 and glnA1.
- ATP + L-Lysine + UDP-N-acetylmuramoyl-L-alanyl-D-glutamate → ADP + H+ + Phosphate + UDP-N-acetylmuramoyl-L-alanyl-D-glutamyl-L-lysine in the cytosol. UAAGLS1 (EC 6.3.2.7), no gene assigned.
- D-Alanyl-D-alanine + ATP + UDP-N-acetylmuramoyl-L-alanyl-D-glutamyl-L-lysine → ADP + Phosphate + UDP-N-acetylmuramoyl-L-alanyl-D-glutamyl-L-lysyl-D-alanyl-D-alanine in the cytosol. UDP N acetylmuramoyl L alanyl D glutamyl L lysyl D alanyl D alanine synthetase alpha glutamate (EC 6.3.2.10), encoded by murF.
- UDP-N-acetylmuramoyl-L-alanyl-D-glutamyl-L-lysyl-D-alanyl-D-alanine + Undecaprenyl phosphate → Undecaprenyl-diphospho-N-acetylmuramoyl-L-alanyl-D-glutamyl-L-lysyl-D-alanyl-D-alanine + UMP in the cytosol. Phospho N acetylmuramoyl pentapeptide transferase alpha glutamate (EC 2.7.8.13), encoded by murX.
- Undecaprenyl-diphospho-N-acetylmuramoyl-L-alanyl-D-glutamyl-L-lysyl-D-alanyl-D-alanine + UDP-N-acetyl-D-glucosamine → H+ + Undecaprenyl-diphospho-N-acetylmuramoyl-(N-acetylglucosamine)-L-alanyl-D-glutamyl-L-lysyl-D-alanyl-D-alanine + UDP in the cytosol. UDP N acetylglucosamine N acetylmuramyl pentapeptide pyrophosphoryl undecaprenol N acetylglucosamine transferase (EC 2.4.1.227), encoded by murG.
- Undecaprenyl-diphospho-N-acetylmuramoyl-(N-acetylglucosamine)-L-alanyl-D-glutamyl-L-lysyl-D-alanyl-D-alanine → H+ + Peptidoglycan subunit (for Mycobacterium tuberculosis) + Undecaprenyl diphosphate in the cytosol. PPTGS TB1, encoded by pbpB.
- ATP + Ammonium + Undecaprenyl-diphospho-N-acetylmuramoyl-(N-acetylglucosamine)-L-alanyl-D-glutamyl-L-lysyl-D-alanyl-D-alanine → ADP + H+ + Phosphate + Undecaprenyl-diphospho-N-acetylmuramoyl-(N-acetylglucosamine)-L-alanyl-D-glutaminyl-L-lysyl-D-alanyl-D-alanine in the cytosol. GLNSP1 (EC 6.3.1.2), encoded by glnA2 and glnA3 and glnA4 and glnA1.
- Meso-2,6-Diaminoheptanedioate + ATP + UDP-N-acetylmuramoyl-L-alanyl-D-glutamate → ADP + H+ + Phosphate + UDP-N-acetylmuramoyl-L-alanyl-D-gamma-glutamyl-meso-2,6-diaminopimelate in the cytosol. UDP-N-acetylmuramoyl-L-alanyl-D-glutamyl-meso-2,6-diaminopimelate synthetase (EC 6.3.2.13), encoded by murE.
- D-Alanyl-D-alanine + ATP + UDP-N-acetylmuramoyl-L-alanyl-D-gamma-glutamyl-meso-2,6-diaminopimelate → ADP + H+ + Phosphate + UDP-N-acetylmuramoyl-L-alanyl-D-glutamyl-meso-2,6-diaminopimeloyl-D-alanyl-D-alanine in the cytosol. UDP-N-acetylmuramoyl-L-alanyl-D-glutamyl-meso-2,6-diaminopimeloyl-D-alanyl-D-alanine synthetase (EC 6.3.2.10), encoded by murF.
- Undecaprenyl phosphate + UDP-N-acetylmuramoyl-L-alanyl-D-glutamyl-meso-2,6-diaminopimeloyl-D-alanyl-D-alanine → Undecaprenyl-diphospho-N-acetylmuramoyl-L-alanyl-D-glutamyl-meso-2,6-diaminopimeloyl-D-alanyl-D-alanine + UMP in the cytosol. Phospho-N-acetylmuramoyl-pentapeptide-transferase (meso-2,6-diaminopimelate) (EC 2.7.8.13), encoded by murX.
- UDP-N-acetyl-D-glucosamine + Undecaprenyl-diphospho-N-acetylmuramoyl-L-alanyl-D-glutamyl-meso-2,6-diaminopimeloyl-D-alanyl-D-alanine → H+ + Undecaprenyl-diphospho-N-acetylmuramoyl-(N-acetylglucosamine)-L-ala-D-glu-meso-2,6-diaminopimeloyl-D-ala-D-ala + UDP in the cytosol. UDP-N-acetylglucosamine-N-acetylmuramyl-(pentapeptide)pyrophosphoryl-undecaprenol N-acetylglucosamine transferase (EC 2.4.1.227), encoded by murG.
- Undecaprenyl-diphospho-N-acetylmuramoyl-(N-acetylglucosamine)-L-ala-D-glu-meso-2,6-diaminopimeloyl-D-ala-D-ala → H+ + Peptidoglycan subunit of Escherichia coli + Undecaprenyl diphosphate in the cytosol. Peptidoglycan subunit synthesis, encoded by pbpB.
- ATP + Ammonium + Undecaprenyl-diphospho-N-acetylmuramoyl-(N-acetylglucosamine)-L-ala-D-glu-meso-2,6-diaminopimeloyl-D-ala-D-ala → ADP + H+ + Phosphate + Undecaprenyl-diphospho-N-acetylmuramoyl-(N-acetylglucosamine)-L-alanyl-D-glutaminyl-meso-2,6-diaminopimeloyl-D-alanyl-D-alanine in the cytosol. GLNSP3 (EC 6.3.1.2), encoded by glnA2 and glnA3 and glnA4 and glnA1.
- H2O + 1D-myo-Inositol 4-phosphate → Myo-Inositol + Phosphate in the cytosol. 1D-myo-Inositol 4-phosphate phosphohydrolase (EC 3.1.3.25), encoded by impA.
- H2O + 1D-myo-Inositol 3-phosphate → Myo-Inositol + Phosphate in the cytosol. 1D-myo-Inositol 3-phosphate phosphohydrolase (EC 3.1.3.25), encoded by impA.
- D-Glucose 6-phosphate → 1D-myo-Inositol 1-phosphate in the cytosol. Myo Inositol 1 phosphate synthase (EC 5.5.1.4), encoded by ino1.
- L-Alanine + ATP + UDP-N-glycolylmuramate → ADP + H+ + Phosphate + UDP-N-glycolylmuramoyl-L-alanine in the cytosol. UGMAS, encoded by murC.
- ATP + D-Glutamate + UDP-N-glycolylmuramoyl-L-alanine → ADP + H+ + Phosphate + UDP-N-glycolylmuramoyl-L-alanyl-D-glutamate in the cytosol. UGMAGS, encoded by murD.
- Meso-2,6-Diaminoheptanedioate + ATP + UDP-N-glycolylmuramoyl-L-alanyl-D-glutamate → ADP + H+ + Phosphate + UDP-N-glycolylmuramoyl-L-alanyl-D-gamma-glutamyl-meso-2,6-diaminopimelate in the cytosol. UGAGDS, encoded by murE.
- D-Alanyl-D-alanine + ATP + UDP-N-glycolylmuramoyl-L-alanyl-D-gamma-glutamyl-meso-2,6-diaminopimelate → ADP + H+ + Phosphate + UDP-N-glycolylmuramoyl-L-alanyl-D-glutamyl-meso-2,6-diaminopimeloyl-D-alanyl-D-alanine in the cytosol. UGMDDS2, encoded by murF.
- Undecaprenyl phosphate + UDP-N-glycolylmuramoyl-L-alanyl-D-glutamyl-meso-2,6-diaminopimeloyl-D-alanyl-D-alanine → Undecaprenyl-diphospho-N-glycolylmuramoyl-L-alanyl-D-glutamyl-meso-2,6-diaminopimeloyl-D-alanyl-D-alanine + UMP in the cytosol. PGPPT3, encoded by murX.
- UDP-N-acetyl-D-glucosamine + Undecaprenyl-diphospho-N-glycolylmuramoyl-L-alanyl-D-glutamyl-meso-2,6-diaminopimeloyl-D-alanyl-D-alanine → H+ + UDP + Undecaprenyl-diphospho-N-glycolylmuramoyl-(N-acetylglucosamine)-L-ala-D-glu-meso-2,6-diaminopimeloyl-D-ala-D-ala in the cytosol. UGGPT3, encoded by murG.
- UDP-N-acetyl-D-glucosamine + Undecaprenyl phosphate → UMP + Undecaprenyl diphospho N-acetyl-glucosamine in the cytosol. UDP-N-acetylglucosamine:undecaprenylphosphate N-acetylglucosamine -1-phosphate transferase, encoded by rfe.